C1b-C2a:C6a-*:C5a-C2c; C5a-C2c:*-*:C1b+C6a+O5a-C2a+C6a+O2b; O5a-O2b:*-P1b:C5a-C2c
KEGG reaction class RC02741 (atom-type changes at the reaction centre, the different atoms and the matched atoms)

[Substrate-product pairs]
- Oxaloacetate / Phosphoenolpyruvate

[Reactions]
- ATP + Oxaloacetate <=> ADP + Phosphoenolpyruvate + CO2 (R00341)
- Orthophosphate + Oxaloacetate <=> H2O + Phosphoenolpyruvate + CO2 (R00345)
- Diphosphate + Oxaloacetate <=> Orthophosphate + Phosphoenolpyruvate + CO2 (R00346)
- GTP + Oxaloacetate <=> GDP + Phosphoenolpyruvate + CO2 (R00431)
- ITP + Oxaloacetate <=> IDP + Phosphoenolpyruvate + CO2 (R00726)

[Pathways]
- Glycolysis / Gluconeogenesis (rn00010)
- Citrate cycle (TCA cycle) (rn00020)
- Pyruvate metabolism (rn00620)
- Methane metabolism (rn00680)
- Carbon fixation by Calvin cycle (rn00710)
- Other carbon fixation pathways (rn00720)
- Metabolic pathways (rn01100)
- Biosynthesis of secondary metabolites (rn01110)
- Microbial metabolism in diverse environments (rn01120)
- Carbon metabolism (rn01200)

[Orthologs]
- phosphoenolpyruvate carboxylase [EC:4.1.1.31] (K01595)
- phosphoenolpyruvate carboxykinase (GTP) [EC:4.1.1.32] (K01596)
- phosphoenolpyruvate carboxykinase (ATP) [EC:4.1.1.49] (K01610)
- phosphoenolpyruvate carboxykinase (diphosphate) [EC:4.1.1.38] (K20370)
